3-(3-(quinoxalin-3-ylamino)phenyl)prop-2-en-1-ol
organism not stated, Comparative Toxicogenomics Database, MeSH C561230

3-(3-(quinoxalin-3-ylamino)phenyl)prop-2-en-1-ol results in decreased activity of protein:
- RHOA (PMID 21615130)
